Amphetamine
Macaca mulatta, Comparative Toxicogenomics Database, MeSH D000661

Amphetamine results in increased activity of protein:
- TAAR1 (PMID 17234900)

Interactions in context:
- SLC6A3 protein promotes the reaction [Amphetamine results in increased activity of TAAR1 protein] (PMID 15764732)
- Amphetamine binds to and results in increased activity of TAAR1 protein (PMID 15764732)
- [Amphetamine binds to and results in increased activity of TAAR1 protein] which results in increased abundance of Cyclic AMP (PMID 15764732)
